EPB49: innate immunity interactions
Curated in InnateDB. Organism: Homo sapiens.

- APP interacts with EPB49 (physical association). protein array, PMID 21832049